Kinetic measurements of one enzymatic reaction
Agrocybe aegerita: unspecific peroxygenase (EC 1.11.2.1), APO1 (B9W4V6). Source: Novel haloperoxidase from the agaric basidiomycete Agrocybe aegerita oxidizes aryl alcohols and aldehydes (PMID 15294788).
  - forward direction; pH 7; kcat 269 s^-1, Km(Benzyl alcohol) 0.001001 M, kcat/Km(Benzyl alcohol) 2.69e+05 M^-1 s^-1, concentration(H2O2) 0.002 M
  - forward direction; pH 7; kcat 367 s^-1, Km(H2O2) 0.001313 M, kcat/Km(H2O2) 2.79e+05 M^-1 s^-1, concentration(Benzyl alcohol) 0.005 M
Coprinus radians: unspecific peroxygenase (EC 1.11.2.1), APO (B9W4V8). Source: The coprophilous mushroom Coprinus radians secretes a haloperoxidase that catalyzes aromatic peroxygenation (PMID 17601809).
  - forward direction; rate law Michaelis-Menten; pH 7; kcat 176 s^-1, Km(Benzyl alcohol) 0.000635 M, kcat/Km(Benzyl alcohol) 2.77e+05 M^-1 s^-1
  - forward direction; rate law Michaelis-Menten; pH 7; Km(H2O2) 0.001201 M, concentration(Benzyl alcohol) 0.005 M, kcat/Km(H2O2) 3.92e+05 M^-1 s^-1, kcat 471 s^-1

Reaction: H2O2 + Benzyl alcohol <-> 2 H2O + Benzaldehyde (SABIO-RK)
MetaNetX Reaction: MNXR131207